Oxopent-4-enoate (cpd00461) in ModelSEED biochemistry

formula C5H5O3, charge -1, mass 113.0; SMILES C=C/C=C(/O)C(=O)[O-]; InChIKey VHTQQDXPNUTMNB-ONEGZZNKSA-M

Synonyms: (2E)-2-hydroxypenta-2,4-dienoate; (2Z)-2-hydroxypenta-2,4-dienoic acid(1-); 2-Hydroxy-2,4-pentadienoate; 2-Hydroxypenta-2,4-dienoate; 2-Oxopent-4-enoate; 2-hydroxy-2,4-pentadienoate; 2-hydroxy-2,4-pentadienoic acid; 2-hydroxypent-2,4-dienoate

KEGG C00596; MetaCyc CPD-6761; ChEBI 11641, 60886, 67152; BiGG chpd, op4en

Formed in:
- H+ + 4-Oxalocrotonate => CO2 + Oxopent-4-enoate (rxn01894, EC 4.1.1.77)
- H2O + 2-Hydroxy-6-oxonona-2,4-diene-1,9-dioate => Succinate + H+ + Oxopent-4-enoate (rxn01895, EC 3.7.1.-, 3.7.1.14)
- H2O + 2-Hydroxymuconic semialdehyde => Formate + H+ + Oxopent-4-enoate (rxn01896, EC 3.7.1.9)
- H2O + L-2-Amino-4-chloropent-4-enoate <=> NH3 + H+ + Oxopent-4-enoate (rxn01897, EC 4.5.1.4)
- H2O + 2,6-Dioxo-6-phenylhexa-3-enoate => H+ + Benzoate + Oxopent-4-enoate (rxn01898, EC 3.7.1.8)
- H2O + 2-Hydroxy-6-oxo-hept-2,4-dienoate => Acetate + H+ + Oxopent-4-enoate (rxn03486, EC 3.7.1.-)
- H2O + 2-Hydroxy-6-oxo-6-(4'-chlorophenyl)-hexa-2,4-dienoate => H+ + Oxopent-4-enoate + 4-Chlorobenzoate (rxn03660, EC 3.7.1.8)
- H2O + 2-Hydroxy-6-oxo-6-(2-hydroxyphenyl)-hexa-2,4-dienoate => H+ + Oxopent-4-enoate + SALC (rxn03661, EC 3.7.1.8)
- H2O + 2-Hydroxy-6-oxoocta-2,4,7-trienoate => H+ + Acrylate + Oxopent-4-enoate (rxn03663, EC 3.7.1.9)
- H2O + 2-Hydroxy-6-oxo-7-methylocta-2,4-dienoate => H+ + Oxopent-4-enoate + Isobutyrate (rxn03665, EC 3.7.1.-)
- H2O + 2-Hydroxy-6-oxo-(2'-aminophenyl)-hexa-2,4-dienoate => H+ + Anthranilate + Oxopent-4-enoate (rxn03666, EC 3.7.1.-, 3.7.1.13)
- H2O + 2-Hydroxy-6-oxo-octa-2,4-dienoate => H+ + Propionate + Oxopent-4-enoate (rxn03667, EC 3.7.1.-)
- H2O + 2-Hydroxy-6-ketononatrienedioate => H+ + Fumarate + Oxopent-4-enoate (rxn04604, EC 3.7.1.-, 3.7.1.14)
- H2O + L-2-Amino-4-chloropent-4-enoate <=> NH3 + H+ + Cl- + Oxopent-4-enoate (rxn06188, EC 4.5.1.4)
- H2O + 2-Hydroxy-6-oxo-6-(2-carboxyphenyl)-hexa-2,4-dienoate => H+ + Oxopent-4-enoate + Phthalate (rxn07609, EC 3.7.1.-)
- H2O + 2-hydroxy-6-(2-carboxyphenyl)-6-oxo-2,4-hexadienoate => H+ + Oxopent-4-enoate + Phthalate (rxn23795)
- H2O + 2-hydroxy-6-oxo-6-phenyl-2,4-hexadienoate => H+ + Benzoate + Oxopent-4-enoate (rxn49122)
- H+ + (3E)-2-oxohex-3-enedioate => CO2 + Oxopent-4-enoate (rxn49610)
- H2O + 7-Methyl-2-hydroxy-6-oxoocta-2,4-dienoate => H+ + Oxopent-4-enoate + Isobutyrate (rxn51563)
Consumed in:
- H2O + Oxopent-4-enoate <=> 4-Hydroxy-2-oxovalerate (rxn01893, EC 4.2.1.80)
- Oxopent-4-enoate <=> 2-keto-4-pentenoate (rxn24278)